A compound

[Properties]
Formula: C23H32O4
Exact mass: 372.2301
Mol weight: 372.50

Name of this compound: 16alpha,17alpha-Epoxy-20-oxopregn-5-en-3beta-yl acetate
KEGG compound C14635
Also called: 16alpha,17alpha-Epoxypregnenolone acetate

[Cross-references]
CAS: 34209-81-9
PubChem: 17395635
ChEBI: 34169
J-GLOBAL: J146.193A
